UMP salvage (Mouse)
GO-CAM causal activity model. Organism: Mus musculus.
Sourced from:gomodel: R-HSA-73614
Gene products: Cda, Uck1, Uck2, Uckl1, Upp1, Upp2

Activities in causal order:
1. cytidine deaminase activity, enabled by Cda [PMID 16784234, PMID 5651639]
   occurs in: cytosol [PMID 5651639]
   part of: UMP salvage [PMID 6498945]
   provides input for step 6 (Uck2 uridine kinase activity) [PMID 27239701, PMID 5651639]; step 5 (Uck1 uridine kinase activity) [PMID 5651639, PMID 8951040]; step 4 (Uckl1 uridine kinase activity) [PMID 5651639]

2. uridine phosphorylase activity, enabled by Upp1 [PMID 11956089, PMID 7744869]
   occurs in: cytosol [PMID 7744869]
   part of: UMP salvage [PMID 11956089]
   provides input for step 6 (Uck2 uridine kinase activity) [PMID 11956089, PMID 27239701, PMID 7744869]; step 5 (Uck1 uridine kinase activity) [PMID 11956089, PMID 7744869, PMID 8951040]; step 4 (Uckl1 uridine kinase activity) [PMID 11956089, PMID 7744869]

3. uridine phosphorylase activity, enabled by Upp2 [PMID 21855639]
   part of: UMP salvage
   provides input for step 6 (Uck2 uridine kinase activity) [PMID 21855639, PMID 27239701]; step 5 (Uck1 uridine kinase activity) [PMID 21855639, PMID 8951040]; step 4 (Uckl1 uridine kinase activity) [PMID 21855639]

4. uridine kinase activity, enabled by Uckl1
   occurs in: cytosol [PMID 12199906]
   part of: UMP salvage

5. uridine kinase activity, enabled by Uck1 [PMID 8951040]
   part of: UMP salvage [PMID 8951040]

6. uridine kinase activity, enabled by Uck2 [PMID 27239701]
   part of: UMP salvage [PMID 27239701]